Reaction: L-aspartate (MNXM1364497) + L-glutamate (MNXM741173) + L-tryptophan (MNXM741553) = Aspartyl-Glutamyl-Tryptophan (MNXM744650) + 2 H2O (WATER)
Mass and charge balanced.

The same reaction in each source database:
- BiGG: L-Aspartate + L-Glutamate + L-Tryptophan = 2 H2O H2O + Aspartyl-Glutamyl-Tryptophan
- VMH: 2 Water + Aspartyl-Glutamyl-Tryptophan => L-glutamate + L-aspartate + L-tryptophan

Names: Metabolism (Formation/Degradation) of AspGluTrp

Source identifiers: BiGG ASPGLUTRPr, VMH ASPGLUTRPr
MetaNetX MNXR154792
